UBAC2 (UBA domain containing 2)
Signalling relations curated in SPIKE. Organism: Homo sapiens.

- Interacts with: GET4 (IP) [PMID 16169070]; LMO7 (IP) [PMID 16169070]